3-Hydroxybutyric Acid
Rattus norvegicus, Comparative Toxicogenomics Database, MeSH D020155

Interactions in context:
- AQP9 protein results in increased uptake of 3-Hydroxybutyric Acid (PMID 9733774)

Effects on cell and tissue processes:
- [Clay affects butyrate metabolic process] which results in increased abundance of 3-Hydroxybutyric Acid, in Serum (PMID 34517062)
- [Clay affects butyrate metabolic process] which results in increased abundance of 3-Hydroxybutyric Acid, in Liver (PMID 34517062)
- [ershiwuwei shanhu affects butyrate metabolic process] which results in increased abundance of 3-Hydroxybutyric Acid, in Serum (PMID 34517062)
- [Benzo(a)pyrene affects carboxylic acid metabolic process] which results in increased abundance of 3-Hydroxybutyric Acid, in Lung (PMID 36736873)
- [daidzein affects fatty acid metabolic process] which results in increased abundance of 3-Hydroxybutyric Acid, in Plasma (PMID 39954026)
- [Genistein affects fatty acid metabolic process] which results in increased abundance of 3-Hydroxybutyric Acid, in Plasma (PMID 39954026)
- [Dietary Fats results in increased ketone body biosynthetic process] which results in increased abundance of 3-Hydroxybutyric Acid, in Blood (PMID 24450870)
- [tasquinimod analog results in increased ketone body biosynthetic process] which results in increased abundance of 3-Hydroxybutyric Acid, in Serum (PMID 28433708)
- [Cisplatin affects organic acid metabolic process] which results in decreased abundance of 3-Hydroxybutyric Acid, in Serum (PMID 39182635)
- [Vitamin E affects regulation of metabolic process] which results in increased abundance of 3-Hydroxybutyric Acid, in Serum (PMID 28923436)
